benzyl bromide
Homo sapiens, Comparative Toxicogenomics Database, MeSH C038682

Benzyl bromide results in increased expression of mRNA:
- CXCL8, CXCR4, HMOX1, IL1B, IL1R2, PMAIP1, TNFAIP6 (PMID 20713136)
